Text mining of the figure suggests these Homo sapiens genes: MAPK11, MAPK14, MAPK12, MAPK13, SCPEP1

Caption: A double-stranded (ds) RNA molecule is targeted by a DICER_LIKE protein (DCL) with assistance from a dsRNA binding protein (DRB), and cleaved (indicated by scissors) into 21-24-nt siRNAs with the signature 2-nt overhang (short staggered duplex arrows). Addition of methyl groups (CH3) to the ends of the siRNA is performed by HEN1, siRNAs that are not methylated end up polyuridylated and degraded (curved white arrow) by the exosome. The methylated siRNA is recognized by the RISC-AGO holocomplex and one of the siRNA strands is incorporated into the complex (short white arrow). The programmed RISC targets the cognate mRNA (thick blue arrow) and hydrolyzes it (scissors) at a central location on the siRNA sequence. The cleaved products are either used as templates for siRNA amplification (curved blue arrow) or they are degraded by the XRN4 5’-3’ exonuclease; blue lines without arrows indicate RNA remnants. The amplification cycle requires the activity of RDR, SDE3, SGS3, DCL-DRB and AGO (in RISC). This amplified siRNA then presumably serves as a silencing signal. For each step a list of suppressors (brown characters) that interfere with silencing is provided in brackets (see text for details on origin and function); FIERY1 represents an endogenous suppressors. A group of viral (and the host rgs-CAM) suppressors for which other than RNA binding a specific function has not yet been precisely identified, is listed at the very right. Also is indicated that viral siRNAs can be used to program RISC against host RNA.
Paper: Plant responses against invasive nucleic acids: RNA silencing and its suppression by plant viral pathogens. Veria Alvarado, et al. Semin Cell Dev Biol. ;20(9):1032-1040. PMC2866513, Figure 2
Pathway figure: Plant responses against invasive nucleic acids: RNA silencing and its suppression by plant viral pathogens
